Pathway figure: Proposed model of IL-1A secretion in L
Paper: Listeriolysin O-Dependent Bacterial Entry into the Cytoplasm Is Required for Calpain Activation and Interleukin-1α Secretion in Macrophages Infected with Listeria monocytogenes  . Sita R. Dewamitta, et al. Infect Immun. 2010 May;78(5):1884-1894. PMC2863535, F8
Candidate Homo sapiens genes, from OCR of the figure and alias matching: IL1A, TNF, MYD88

Caption: Proposed model of IL-1α secretion in L. monocytogenes-infected macrophages. Upon L. monocytogenes infection, activation of the TLR/MyD88 signaling pathway induces IL-1α mRNA expression and pro-IL-1α synthesis independently of bacterial entry into the cytoplasm. LLO-induced cytoplasmic entry of bacteria is essential for secretion of mature IL-1α without any involvement of inflammasome activation. Entry of L. monocytogenes into the host cytoplasm leads to an elevation in the intracellular calcium level and activation of calpain protease, involved in the processing and secretion of mature IL-1α.
